# Kdo2-lipid IVA acyltransferase
EC 2.3.1.241
Class: Transferases > Acyltransferases > Transferring groups other than aminoacyl groups
Systematic name: fatty acyl-[acyl-carrier protein]:alpha-Kdo-(2->4)-alpha-Kdo-(2->6)-[lipid IVA] O-acyltransferase
Also called: LpxL; htrB (gene name); dodecanoyl-[acyl-carrier protein]:alpha-Kdo-(2->4)-alpha-Kdo-(2->6)-lipid IVA O-dodecanoyltransferase; lauroyl-[acyl-carrier protein]:Kdo2-lipid IVA O-lauroyltransferase; (Kdo)2-lipid IVA lauroyltransferase; alpha-Kdo-(2->4)-alpha-(2->6)-lipid IVA lauroyltransferase; dodecanoyl-[acyl-carrier protein]:Kdo2-lipid IVA O-dodecanoyltransferase; Kdo2-lipid IVA lauroyltransferase

## Reaction
* a fatty acyl-[acyl-carrier protein] + an alpha-Kdo-(2->4)-alpha-Kdo-(2->6)-[lipid IVA] = an alpha-Kdo-(2->4)-alpha-Kdo-(2->6)-(acyl)-[lipid IVA] + an [acyl-carrier protein]

## Reactions in KEGG
* Dodecanoyl-[acyl-carrier protein] + KDO2-lipid IVA <=> Lauroyl-KDO2-lipid IV(A) + Acyl-carrier protein (R05146)

## Substrates
* fatty acyl-[acyl-carrier protein]; alpha-Kdo-(2->4)-alpha-Kdo-(2->6)-[lipid IVA]

## Products
* alpha-Kdo-(2->4)-alpha-Kdo-(2->6)-(acyl)-[lipid IVA]; [acyl-carrier protein]

## Pathways
* Lipopolysaccharide biosynthesis (map00540)
* Metabolic pathways (map01100)

## Comment
* The enzyme is involved in the biosynthesis of the phosphorylated outer membrane glycolipid lipid A. It transfers an acyl group to the 3-O position of the 3R-hydroxyacyl already attached to the nitrogen of the non-reducing glucosamine molecule. The enzyme from the bacterium Escherichia coli is specific for lauryl (C12) acyl groups, giving the enzyme its previous accepted name. However, enzymes from different species accept highly variable substrates.

## Orthologs
* Kdo2-lipid IVA lauroyltransferase/acyltransferase (lpxL, htrB, K02517): E. coli lpxL

## History
* EC 2.3.1.241 created 2014, modified 2021

## References
* Clementz T et al. Function of the htrB high temperature requirement gene of Escherichia coli in the acylation of lipid A: HtrB catalyzed incorporation of laurate. J Biol Chem 271:12095-102 (1996) PMID:8662613
* van der Ley P et al. Modification of lipid A biosynthesis in Neisseria meningitidis lpxL mutants: influence on lipopolysaccharide structure, toxicity, and adjuvant activity. Infect Immun 69:5981-90 (2001) PMID:11553534
* McLendon MK et al. Identification of LpxL, a late acyltransferase of Francisella tularensis. Infect Immun 75:5518-31 (2007) PMID:17724076
* Six DA et al. Purification and mutagenesis of LpxL, the lauroyltransferase of Escherichia coli lipid A biosynthesis. Biochemistry 47:8623-37 (2008) PMID:18656959
* Fathy Mohamed Y et al. The LpxL acyltransferase is required for normal growth and penta-acylation of lipid A in Burkholderia cenocepacia. Mol Microbiol 104:144-162 (2017) PMID:28085228
